CAMKK1 (Homo sapiens): relations recorded in Comparative Toxicogenomics Database

CAMKK1 is affected by 17beta-estradiol [PMID 31614463]; Aflatoxin B2 alpha [PMID 30157460]; FR900359 [PMID 37730182]; N-methyl-4-phenylpyridinium [PMID 24810058]; acrolein [PMID 32699268]; all-trans-retinoic acid [PMID 33167477]; alpha-pinene [PMID 32699268]; aristolochic acid A [PMID 33212167]; benzo[a]pyrene [PMID 27901495]; benzo[e]pyrene [PMID 30157460]; bis(2-ethylhexyl) phthalate [PMID 31163220]; bisphenol A [PMID 29275510]; cisplatin [PMID 27392435]; cyclosporin A [PMID 27989131]; folic acid [PMID 21867686]; lead(0) [PMID 31636367]; methapyrilene [PMID 30157460]; ozone [PMID 32699268, 35430440]; perfluorooctanoic acid [PMID 23146750, 36326898]; sodium arsenite [PMID 34032870]; sunitinib [PMID 31533062]; valproic acid [PMID 29154799]; volatile organic compound [PMID 32699268].